NEIL1 (Homo sapiens): relations recorded in PhosphoSitePlus

NEIL1 has its phosphorylation controlled by MAPK8 [PMID 24275569, 24719451, 27251275, 27518429].